(+)-sesamolinol (cpd25492) in ModelSEED biochemistry

formula C20H20O7, charge 0, mass 372.0; SMILES COc1cc(O[C@H]2OC[C@H]3[C@@H]2CO[C@@H]3c2ccc3c(c2)OCO3)ccc1O; InChIKey OJVGWDJIYBTWDS-AFHBHXEDSA-N

MetaCyc CPD-8927

Formed in:
- O2 + 2 H+ + (+)-piperitol => H2O + (+)-sesamolinol (rxn25083, EC 1.-.-.-)
- O2 + 2 (+)-piperitol => 2 (+)-sesamolinol (rxn46970)
Consumed in:
- O2 + 2 H+ + (+)-sesamolinol => 2 H2O + (+)-sesamolin (rxn25084, EC 1.-.-.-)
- O2 + 2 (+)-sesamolinol => 2 H2O + 2 (+)-sesamolin (rxn44078)